Subunit: ITGAV
Organism: Homo sapiens

Complexes listed under this subunit:
1. ITGAV, TGFB3, ITGB8 [PDB; PDB:8vs6]
2. Av/b2 integrin: ITGB2, ITGAV [SIGNOR]
3. TGFB1 x4, ITGAV x2, ITGB6 x2 [PDB; PDB:5ffo]
4. TGFB1 x2, ITGAV, ITGB8, LRRC32 [PDB; PDB:8vsd]
5. MMP14_ITGAV_ITGB3: ITGB3, ITGAV, MMP14 [CellChatDB]
6. TGFB1 x2, ITGAV x2, ITGB8 x2 [PDB; PDB:6om2, PDB:7y1t]
7. FN1, ITGB3, ITGAV [PDB; PDB:6naj, PDB:4mmz, PDB:4mmx, PDB:4mmy]
8. FGF1-ITGAV-ITGB3 complex: ITGB3, FGF1, ITGAV [CORUM; PMID 18441324]
9. ITGB5-ITGAV-VTN complex: VTN, ITGAV, ITGB5 [CORUM, Compleat; PMID 1694173]
10. ITGB3-ITGAV-VTN complex: VTN, ITGB3, ITGAV [CORUM, Compleat; PMID 10835423]
11. ITGAV-ITGB3-NOV complex: ITGB3, ITGAV, CCN3 [CORUM, Compleat; PMID 12902636]
12. ITGAV-ITGB5-SPP1 complex: ITGAV, SPP1, ITGB5 [CORUM, Compleat; PMID 16005200]
13. ITGAV-ITGB6-SPP1 complex: ITGAV, SPP1, ITGB6 [CORUM, Compleat; PMID 16005200]
14. ITAGV-ITGB3-F11R complex: ITGB3, ITGAV, F11R [CORUM, Compleat; PMID 12750158]
15. ITGAV-ITGB3-THBS1 complex: ITGB3, ITGAV, THBS1 [CORUM, Compleat; PMID 2478219]
16. ITGAV-ITGB5-PLAUR complex: ITGAV, ITGB5, PLAUR [CORUM, Compleat; PMID 10537314]
17. ITGAV-ITGB5-ICAM4 complex: ITGAV, ITGB5, ICAM4 [CORUM, Compleat; PMID 11435317]
18. ITGAV-ITGB5-ADAM9 complex: ITGAV, ITGB5, ADAM9 [CORUM, Compleat; PMID 11162558]
19. ITGAV-ITGB3-LAMA4 complex: ITGB3, ITGAV, LAMA4 [CORUM, Compleat; PMID 16824487]
20. ITGAV-P2RY2-GNA12 complex: ITGAV, P2RY2, GNA12 [CORUM, Compleat; PMID 17452627]
21. ITGAV-ITGB3-PPAP2b complex: PLPP3, ITGB3, ITGAV [CORUM, Compleat; PMID 16099422]
22. ITGAV-ITGB3-ADAM15 complex: ITGB3, ITGAV, ADAM15 [CORUM, Compleat; PMID 11882657]
23. ITGAV-ITGB3-ADAM23 complex: ADAM23, ITGB3, ITGAV [CORUM, Compleat; PMID 10749942]
24. ITGAV-ITGB3-COL4A3 complex: ITGB3, ITGAV, COL4A3 [CORUM, Compleat; PMID 12682293]
25. ITGAV-ITGB3-SLC3A2 complex: ITGB3, ITGAV, SLC3A2 [CORUM, Compleat; PMID 18032696]
26. ITGAV-ITGB3-SPP1 complex: ITGB3, ITGAV, SPP1 [CORUM, Compleat; PMID 7532190, 9256478]
27. ITGAV-ITGB5-CYR61 complex: CCN1, ITGAV, ITGB5 [CFinder, CORUM, Compleat; PMID 11287419]
28. ITGAV-ITGB3-PXN-PTK2b complex: ITGB3, ITGAV, PXN, PTK2B [CORUM, Compleat; PMID 11683411]
29. Itgav-Itgb3-Gsn complex: ITGB3, GSN, ITGAV, ITGA5, ITGA8, SCIN [Compleat; PMID 11577104]
30. ITGAV-ITGB3-CD47-FCER2 complex: ITGB3, FCER2, ITGAV, CD47 [CORUM, Compleat; PMID 10037797]
31. ITGAV-ITGB8-MMP14-TGFB1 complex: TGFB1, ITGAV, ITGB8, MMP14 [CORUM, Compleat; PMID 11970960]
32. ADAM12-alphaVbeta3-integrin-MMP-14 complex: ADAM12, ITGB3, ITGAV, MMP14 [CORUM; PMID 24006261]
33. ITGB3-ITGAV-CD47 complex: ITGB3, ITGAV, CD47 [CORUM, Compleat, ICELLNET; PMID 7691831, 10037797]
34. ITGAV-ITGB6-TGFB3 complex: ITGAV x2, TGFB3 x2, ITGB6 x2 [CORUM, Compleat, PDB; PMID 11821050; PDB:4um9]
35. Av/b8 integrin: ITGAV x4, ITGB8 x4 [CellChatDB, CellPhoneDB, Cellinker, ComplexPortal, PDB, SIGNOR; PMID 19693543, 14755292, 12297042, 30061598; PDB:8tcf, PDB:6ujb, PDB:6ujc, PDB:6om1, PDB:6djp, PDB:6DJP, PDB:6OM1, PDB:9ind]
36. Av/b5 integrin: ITGAV, ITGB5 [CORUM, CellChatDB, CellPhoneDB, Cellinker, Compleat, ComplexPortal, ICELLNET, SIGNOR; PMID 12297042, 7685013, 11162558, 10673366, 1694173, 28968187, 22560905, 12615913, 14755292, 14980512, 19693543]
37. Av/b6 integrin: ITGAV x2, ITGB6 x2 [CORUM, CellChatDB, CellPhoneDB, Cellinker, Compleat, ComplexPortal, ICELLNET, PDB, SIGNOR; PMID 8798654, 12297042, 25383667, 33731188, 14755292, 19693543, 8120056; PDB:8tcg, PDB:9czf, PDB:9czd, PDB:9cz7, PDB:9cza, PDB:5ffg, PDB:4UM9, PDB:4um8]
38. Av/b3 integrin: ITGB3, ITGAV [CORUM, CellChatDB, CellPhoneDB, Cellinker, Compleat, ComplexPortal, Guide2Pharma, ICELLNET, KEGG-MEDICUS, PDB, SIGNOR; PMID 12695522, 11053440, 20686071, 28968187, 15576472, 9314546, 9396761, 28846069, 8798654, 9686320, 12297042, 28302677, 33731188, 20027628, 16982628, 29212879, 22560905, 18441324, 12615913, 14755292, 10037797, 7532190, 11331280, 14985115, 11877390, 19693543; PDB:6avu, PDB:8xfo, PDB:4g1m, PDB:4g1e, PDB:8xez, PDB:8xer, PDB:8xek, PDB:8xen]